MNXR168529: 4-hydroxybenzoate polyprenyltransferase

Reaction: a 4-hydroxy-3-(all-trans-polyprenyl)benzoate + diphosphate = an all-trans-polyprenyl diphosphate + 4-hydroxybenzoate
Not balanced or not checked.
Compounds:
- a 4-hydroxy-3-(all-trans-polyprenyl)benzoate (MNXM1088946; rheaP:9514)
- diphosphate (MNXM11; chebi:33019), HO7P2, charge -3, SMILES [H]OP(=O)([O-])OP(=O)([O-])[O-]
- an all-trans-polyprenyl diphosphate (MNXM1088976; rheaP:9564)
- 4-hydroxybenzoate (MNXM164; chebi:17879), C7H5O3, charge -1, SMILES O=C([O-])C1=CC=C(O)C=C1
EC numbers: 2.5.1.39 (4-hydroxybenzoate polyprenyltransferase)

The same reaction in each source database:
- Rhea 44504: an all-trans-polyprenyl diphosphate + 4-hydroxybenzoate = a 4-hydroxy-3-(all-trans-polyprenyl)benzoate + diphosphate
